Drug: Etoposide phosphate (USAN)
KEGG drug D04107
Also called: Etopophos (TN)

Properties
  Formula: C29H33O16P
  Exact mass: 668.1506
  Mol weight: 668.53

Efficacy
  Antineoplastic, Topoisomerase II inhibitor

Diseases
  Testicular tumors
  Small cell lung cancer

Targets
  TOP2

Class
  Antineoplastic
  DG01529  Topoisomerase inhibitor
  DG01527  Topoisomerase II inhibitor

Classification
  Anatomical Therapeutic Chemical (ATC) classification > L ANTINEOPLASTIC AND IMMUNOMODULATING AGENTS > L01 ANTINEOPLASTIC AGENTS > L01C PLANT ALKALOIDS AND OTHER NATURAL PRODUCTS > L01CB Podophyllotoxin derivatives > L01CB01 Etoposide
  USP drug classification > Antineoplastics > Molecular Target Inhibitors > Topoisomerase Inhibitors > Etoposide
  Drug groups > Antineoplastic > DG01529  Topoisomerase inhibitor > DG01527  Topoisomerase II inhibitor > DG00693  Etoposide
  Target-based classification of drugs > Enzymes > Isomerases (EC5) > DNA topoisomerase > TOP2

Comment
  ATC code: L01CB01
  Chemical structure group: DG00693
  Product (DG00693): D00125<JP/US> D04107<US>

Cross-references
  CAS: 117091-64-2
  PubChem: 47206058
  LigandBox: D04107
